Reaction class: C1b-C2b:*-*:C1z+C5a-C2y+C5a; C1y-C2x:C1z-*:C2x+O2x-C2x+O2x; C1z-C2y:C1y-*:C1b+C2x+O2x-C2b+C1x+O2x; C2x-C1x:*-*:C1z+C2x-C2y+C2x
KEGG reaction class RC02689 (atom-type changes at the reaction centre, the different atoms and the matched atoms)

[Substrate-product pairs]
2-Oxepin-2(3H)-ylideneacetyl-CoA / 2-(1,2-Epoxy-1,2-dihydrophenyl)acetyl-CoA

[Reactions]
2-(1,2-Epoxy-1,2-dihydrophenyl)acetyl-CoA <=> 2-Oxepin-2(3H)-ylideneacetyl-CoA (R09837)

[Pathways]
Phenylalanine metabolism (rn00360)
Metabolic pathways (rn01100)
Microbial metabolism in diverse environments (rn01120)

[Orthologs]
2-(1,2-epoxy-1,2-dihydrophenyl)acetyl-CoA isomerase [EC:5.3.3.18] (K15866)
